A glycan

[Properties]
  Mass: 892.8 (Asn)
  Composition: (GlcNAc)2 (Man)3 (Asn)1

The glycan described above: (GlcNAc)2 (Man)3 (Asn)1
KEGG glycan G10804
